Data on one enzyme class from the literature (BRENDA)
Reaction: 2-hydroxy-6-oxocyclohexane-1-carbonyl-CoA + H2O = 3-hydroxypimeloyl-CoA

Reaction and mechanism:
- 2-hydroxy-6-oxocyclohexane-1-carbonyl-CoA + H2O = 3-hydroxypimeloyl-CoA ((1b)); Thauera aromatica [Laempe 1999]
- 6-oxocyclohex-1-ene-1-carbonyl-CoA + 2 H2O = 3-hydroxypimeloyl-CoA ((overall reaction)); Thauera aromatica [Laempe 1999]
- 6-oxocyclohex-1-ene-1-carbonyl-CoA + H2O = 2-hydroxy-6-oxocyclohexane-1-carbonyl-CoA ((1a)); Thauera aromatica [Laempe 1999]

Natural substrates and products:
- 6-oxocyclohex-1-ene-1-carbonyl-CoA + 2 H2O -> 3-hydroxypimeloyl-CoA (the enzyme participates in the anaerobic benzoyl-CoA degradation pathway; product: 3-hydroxypimeloyl-CoA i.e. 3-hydroxy-6-carboxyhexanoyl-CoA); Thauera aromatica [Laempe 1999]

Substrates and products:
- 6-oxocyclohex-1-ene-1-carbonyl-CoA + 2 H2O -> 3-hydroxypimeloyl-CoA (the enzyme catalyses the addition of one molecule of water to the double bound of 6-oxocyclohex-1-ene-1-carbonyl-CoA followed by the hydrolytic C-C cleavage of the alicyclic ring; product: 3-hydroxypimeloyl-CoA i.e. 3-hydroxy-6-carboxyhexanoyl-CoA); Thauera aromatica [Laempe 1999]

kcat:
- for 6-oxocyclohex-1-ene-1-carbonyl-CoA (0.9/s per subunit); Thauera aromatica [Laempe 1999]

Specific activity:
- 1.3 µmol/min/mg (pH 7.4, 37°C, substrate: 6-oxocyclohex-1-ene-1-carbonyl-CoA); Thauera aromatica [Laempe 1999]

Function:
- metabolism (key enzyme involved in the reductive benzene ring cleavage. The enzyme is involved in degradation of selected aromatic compounds via the benzoyl-CoA degradation pathway); uncultured bacterium [Ruan 2016]
- physiological function (the enzyme is related to toluene degradation); Azoarcus sp., Thauera sp., Geobacter sp., Georgfuchsia sp., Magnetospirillum sp., Syntrophus sp. (in: Bacteria) [Sun 2014]
- physiological function (the enzyme participates in the anaerobic benzoyl-CoA degradation pathway); Thauera aromatica [Laempe 1999]

Subunits:
- tetramer (4 * 40000, SDS-PAGE); Thauera aromatica [Laempe 1999]

Molecular weight:
- 170000 Da; Thauera aromatica [Laempe 1999]
- 40000 Da (4 * 40000, SDS-PAGE); Thauera aromatica [Laempe 1999]

pH optimum:
- 7.4 (assay at); Thauera aromatica [Laempe 1999]

Temperature optimum:
- 37 °C (assay at); Thauera aromatica [Laempe 1999]

Cloning:
- gene bamA, DNA and amino acid sequence determination, genotyping and phylgenetic analysis; Azoarcus sp., Thauera sp., Geobacter sp., Georgfuchsia sp., Magnetospirillum sp., Syntrophus sp. (in: Bacteria) [Sun 2014]
- overexpressed in Escherichia coli; Thauera aromatica [Laempe 1999]

Enzyme: EC 3.7.1.21: 6-oxocyclohex-1-ene-1-carbonyl-CoA hydratase.
Class: Hydrolases > Acting on carbon-carbon bonds > In ketonic substances
Synonyms: 6-OCH-CoA hydrolase, 6-oxocyclohex-1-ene-1-carbonyl-CoA hydrolase, 6-oxocyclohex-1-ene-1-carbonyl-coenzyme A hydrolase, 6-oxocylcohex-1-ene-1-carbonyl-CoA hydrolase
BRENDA pathways: benzoyl-CoA degradation
KEGG pathways: Benzoate degradation; Microbial metabolism in diverse environments
MetaCyc pathways: benzoyl-CoA degradation II (anaerobic); crotonate fermentation (to acetate and cyclohexane carboxylate)
Protein:
- 15-1 A0A1C9UK98; Magnetospirillum sp. [Meyer-Cifuentes 2017]
- gene bamA; Azoarcus sp., Geobacter sp., Magnetospirillum sp., Thauera sp. [Sun 2014]
- A0A0M3THU9, A0A0M3THV1, A0A0M3THV3, A0A0M3THW0, A0A0M3THW2, A0A0M4MHK4, A0A0M4MHL2, A0A0M4MHM0, A0A0M4MIA6, A0A0M4MIB4, A0A0M4MIC1, A0A0M4MTM8, A0A0M4MTN6, A0A0M4MWS8, A0A0M4MWT8, A0A0M4MWU6, A0A0M4MWU9, A0A0M4N707, A0A0M4N725, A0A0M4NIG8, A0A0M4NIH9, A0A0M4NII7, A0A0M4NKL9, A0A0M4NKM9, A0A0M4NKN9, A0A0M4NKP9, A0A0M5L4Q1, A0A0M5L4Q6, A0A0M5LAE6, A0A0M5LBR2, A0A0M5LC50 (A0A0M3THU9: bamA fragments PCR amplified from the microbial biomass of two mesophilic oil producing reservoirs. The diversity of the bamA functional gene is examined which is involved in the aromatic ring cleavage, in oil production water samples; A0A0M3THV1: bamA fragments PCR amplified from the microbial biomass of two mesophilic oil producing reservoirs. The diversity of the bamA functional gene is examined which is involved in the aromatic ring cleavage, in oil production water samples; A0A0M3THV3: bamA fragments PCR amplified from the microbial biomass of two mesophilic oil producing reservoirs. The diversity of the bamA functional gene is examined which is involved in the aromatic ring cleavage, in oil production water samples; A0A0M3THW0: bamA fragments PCR amplified from the microbial biomass of two mesophilic oil producing reservoirs. The diversity of the bamA functional gene is examined which is involved in the aromatic ring cleavage, in oil production water samples; A0A0M3THW2: bamA fragments PCR amplified from the microbial biomass of two mesophilic oil producing reservoirs. The diversity of the bamA functional gene is examined which is involved in the aromatic ring cleavage, in oil production water samples; A0A0M4MHK4: bamA fragments PCR amplified from the microbial biomass of two mesophilic oil producing reservoirs. The diversity of the bamA functional gene is examined which is involved in the aromatic ring cleavage, in oil production water samples; A0A0M4MHL2: bamA fragments PCR amplified from the microbial biomass of two mesophilic oil producing reservoirs. The diversity of the bamA functional gene is examined which is involved in the aromatic ring cleavage, in oil production water samples; A0A0M4MHM0: bamA fragments PCR amplified from the microbial biomass of two mesophilic oil producing reservoirs. The diversity of the bamA functional gene is examined which is involved in the aromatic ring cleavage, in oil production water samples; A0A0M4MIA6: bamA fragments PCR amplified from the microbial biomass of two mesophilic oil producing reservoirs. The diversity of the bamA functional gene is examined which is involved in the aromatic ring cleavage, in oil production water samples; A0A0M4MIB4: bamA fragments PCR amplified from the microbial biomass of two mesophilic oil producing reservoirs. The diversity of the bamA functional gene is examined which is involved in the aromatic ring cleavage, in oil production water samples; A0A0M4MIC1: bamA fragments PCR amplified from the microbial biomass of two mesophilic oil producing reservoirs. The diversity of the bamA functional gene is examined which is involved in the aromatic ring cleavage, in oil production water samples; A0A0M4MTM8: bamA fragments PCR amplified from the microbial biomass of two mesophilic oil producing reservoirs. The diversity of the bamA functional gene is examined which is involved in the aromatic ring cleavage, in oil production water samples; A0A0M4MTN6: bamA fragments PCR amplified from the microbial biomass of two mesophilic oil producing reservoirs. The diversity of the bamA functional gene is examined which is involved in the aromatic ring cleavage, in oil production water samples; A0A0M4MWS8: bamA fragments PCR amplified from the microbial biomass of two mesophilic oil producing reservoirs. The diversity of the bamA functional gene is examined which is involved in the aromatic ring cleavage, in oil production water samples; A0A0M4MWT8: bamA fragments PCR amplified from the microbial biomass of two mesophilic oil producing reservoirs. The diversity of the bamA functional gene is examined which is involved in the aromatic ring cleavage, in oil production water samples; A0A0M4MWU6: bamA fragments PCR amplified from the microbial biomass of two mesophilic oil producing reservoirs. The diversity of the bamA functional gene is examined which is involved in the aromatic ring cleavage, in oil production water samples; A0A0M4MWU9: bamA fragments PCR amplified from the microbial biomass of two mesophilic oil producing reservoirs. The diversity of the bamA functional gene is examined which is involved in the aromatic ring cleavage, in oil production water samples; A0A0M4N707: bamA fragments PCR amplified from the microbial biomass of two mesophilic oil producing reservoirs. The diversity of the bamA functional gene is examined which is involved in the aromatic ring cleavage, in oil production water samples; A0A0M4N725: bamA fragments PCR amplified from the microbial biomass of two mesophilic oil producing reservoirs. The diversity of the bamA functional gene is examined which is involved in the aromatic ring cleavage, in oil production water samples; A0A0M4NIG8: bamA fragments PCR amplified from the microbial biomass of two mesophilic oil producing reservoirs. The diversity of the bamA functional gene is examined which is involved in the aromatic ring cleavage, in oil production water samples; A0A0M4NIH9: bamA fragments PCR amplified from the microbial biomass of two mesophilic oil producing reservoirs. The diversity of the bamA functional gene is examined which is involved in the aromatic ring cleavage, in oil production water samples; A0A0M4NII7: bamA fragments PCR amplified from the microbial biomass of two mesophilic oil producing reservoirs. The diversity of the bamA functional gene is examined which is involved in the aromatic ring cleavage, in oil production water samples; A0A0M4NKL9: bamA fragments PCR amplified from the microbial biomass of two mesophilic oil producing reservoirs. The diversity of the bamA functional gene is examined which is involved in the aromatic ring cleavage, in oil production water samples; A0A0M4NKM9: bamA fragments PCR amplified from the microbial biomass of two mesophilic oil producing reservoirs. The diversity of the bamA functional gene is examined which is involved in the aromatic ring cleavage, in oil production water samples; A0A0M4NKN9: bamA fragments PCR amplified from the microbial biomass of two mesophilic oil producing reservoirs. The diversity of the bamA functional gene is examined which is involved in the aromatic ring cleavage, in oil production water samples; A0A0M4NKP9: bamA fragments PCR amplified from the microbial biomass of two mesophilic oil producing reservoirs. The diversity of the bamA functional gene is examined which is involved in the aromatic ring cleavage, in oil production water samples; A0A0M5L4Q1: bamA fragments PCR amplified from the microbial biomass of two mesophilic oil producing reservoirs. The diversity of the bamA functional gene is examined which is involved in the aromatic ring cleavage, in oil production water samples; A0A0M5L4Q6: bamA fragments PCR amplified from the microbial biomass of two mesophilic oil producing reservoirs. The diversity of the bamA functional gene is examined which is involved in the aromatic ring cleavage, in oil production water samples; A0A0M5LAE6: bamA fragments PCR amplified from the microbial biomass of two mesophilic oil producing reservoirs. The diversity of the bamA functional gene is examined which is involved in the aromatic ring cleavage, in oil production water samples; A0A0M5LBR2: bamA fragments PCR amplified from the microbial biomass of two mesophilic oil producing reservoirs. The diversity of the bamA functional gene is examined which is involved in the aromatic ring cleavage, in oil production water samples; A0A0M5LC50: bamA fragments PCR amplified from the microbial biomass of two mesophilic oil producing reservoirs. The diversity of the bamA functional gene is examined which is involved in the aromatic ring cleavage, in oil production water samples); uncultured bacterium [Ruan 2016]
- bamA (E3P9V5) (gene bamA); Georgfuchsia sp. [Sun 2014]
- bamA (Q2LXU2) (gene bamA); Syntrophus sp. (in: Bacteria) [Sun 2014]
- oah (O87872); Thauera aromatica [Laempe 1999]
Names used:
- 6-oxocyclohex-1-ene-1-carbonyl-CoA hydrolase; Thauera aromatica [Laempe 1999]
- 6-oxocylcohex-1-ene-1-carbonyl-CoA hydrolase; Azoarcus sp., Thauera sp., Geobacter sp., Georgfuchsia sp., Magnetospirillum sp., Syntrophus sp. (in: Bacteria) [Sun 2014]
- bamA; uncultured bacterium [Ruan 2016]
- bamA 15-1; Magnetospirillum sp. [Meyer-Cifuentes 2017]

References:
[Laempe 1999] Laempe, D.; Jahn, M.; Fuchs, G. 6-Hydroxycyclohex-1-ene-1-carbonyl-CoA dehydrogenase and 6-oxocyclohex-1-ene-1-carbonyl-CoA hydrolase, enzymes of the benzoyl-CoA pathway of anaerobic aromatic metabolism in the denitrifying bacterium Thauera aromatica (1999), Eur. J. Biochem., 263, 420-429.
[Sun 2014] Sun, W.; Sun, X.; Cupples, A. Presence, diversity and enumeration of functional genes (bssA and bamA) relating to toluene degradation across a range of redox conditions and inoculum sources (2014), Biodegradation, 25, 189-203.
[Ruan 2016] Ruan, M.; Liang, B.; Mbadinga, S.; Zhou, L.; Wang, L.; Liu, J.; Gu, J.; Mu, B. Molecular diversity of bacterial bamA gene involved in anaerobic degradation of aromatic hydrocarbons in mesophilic petroleum reservoirs (2016), Int. Biodeter. Biodegrad., 114, 122-128 .
[Meyer-Cifuentes 2017] Meyer-Cifuentes, I.; Martinez-Lavanchy, P.M.; Marin-Cevada, V.; Boehnke, S.; Harms, H.; Mueller, J.A.; Heipieper, H.J. Isolation and characterization of Magnetospirillum sp. strain 15-1 as a representative anaerobic toluene-degrader from a constructed wetland model (2017), PLoS ONE, 12, e0174750 .